Plant Preparations
Meriones unguiculatus, Comparative Toxicogenomics Database, MeSH D028321

Plant Preparations results in decreased expression of mRNA:
- IL6 (PMID 24835035)

Effects on cell and tissue processes:
- Plant Preparations results in decreased cell population proliferation, in Stomach, Mucous Membrane (PMID 24835035)
